Possible Mus musculus genes, matched automatically to the figure's text: Src, Prx, H20

Caption: Localization of oxidant signaling. One unresolved issue in redox signaling is how specificity is achieved with highly diffusible agents such as hydrogen peroxide. One mechanism may be to control the accumulation of ROS to discrete areas. Shown here is the signaling pathway envisioned to result after growth factor (GF) stimulation. Ligand binding to its receptor stimulates, through a PI3K/Rac-dependent process, superoxide production from the Nox family of NADPH-dependent oxidases. Extracellular oxidants are channeled back into the cell through specific plasma membrane aquaporins. Although hydrogen peroxide (red circles) can be rapidly and efficiently degraded by intracellular antioxidants, Src family members stimulated by growth factors appear to phosphorylate and subsequently inactivate the main intracellular peroxide scavenger, peroxiredoxin (Prx I). This Prx1 inactivation only occurs in the region surrounding the stimulated growth factor, thus allowing for the local accumulation of hydrogen peroxide. When the ROS reach sufficient levels, target molecules such as protein phosphatases (PTP) can be reversibly oxidized.
Paper: Signal transduction by reactive oxygen species. Toren Finkel. J Cell Biol. 2011 Jul 11;194(1):7-15. PMC3135394, F3
Pathway figure: Localization of oxidant signaling
